A lipid-related gene of Arabidopsis thaliana (LIPID MAPS Proteome Database).

Summary: Encodes the Arabidopsis thaliana homolog of the tobacco WD-40 repeat ArcA gene.

This is ATARCA, guanine nucleotide-binding protein subunit beta-like protein A (Arabidopsis thaliana).